PRDX5: innate immunity interactions
Curated in InnateDB. Organism: Homo sapiens.

- APP interacts with PRDX5 (physical association). protein array, PMID 21832049